Loxhd1 (MGI:MGI:1914609)
GO-CAM causal activity model. Organism: Mus musculus.

Annotated activities:
- Loxhd1 acts causally upstream of or within sensory perception of sound [PMID 17329413]